Caption: The p53-MDM2 feedback loop is the “heart” of the p53 pathway. Under normal conditions, it maintains p53 levels and activity at constantly low steady state levels. A variety of stress signals (only a representative subset of p53-activating signals are depicted), related in many ways to carcinogenesis, impinge on this central loop to release p53 from MDM2-mediated inhibition. This increases p53 protein levels and activity, inducing various phenotypic changes. Many p53-activating signals are closely interrelated, as exemplified here for oncogenes, whose impact on p53 is partly due to their propensity to induce DNA replication stress. The downstream effects of p53 are largely due to its ability to transactivate and repress various subsets of target genes; however, at least in the case of apoptosis, protein-protein interactions (primarily with Bcl2 family members) also play an important role. It is generally believed that the nature of the phenotypic response to p53 activation is, at least partially, proportionate to the amplitude, duration and nature of the activating signal. Severe stress induces more extreme, usually irreversible responses, namely apoptosis and senescence, whereas milder stress would lead to a transient growth arrest coupled with an attempt to deal with the cause of stress and repair the damage caused by it. Recent evidence indicates that p53 also has an important role in enabling the cell to adjust its metabolism in response to mild normal physiological fluctuations, including those in glucose and other nutrient levels, oxygen availability, and reactive oxygen species levels (see Focus by Vousden).
Paper: The first 30 years of p53: growing ever more complex. Arnold J. Levine, et al. Nat Rev Cancer. ;9(10):749-758. PMC2771725, F2
Pathway figure: The first 30 years of p53: growing ever more complex
